# PDCL (phosducin like)

Organism: Homo sapiens
Source: PhosphoSitePlus regulatory sites

Modified sites with a known effect (3):
- S18 phosphorylation: EKLQYYYsSSEDEDS | function: molecular association, regulation | protein binding: G-gamma 2 (induced); CCTA (induced) | note: PhLP phosphorylation at S18-S20 induces association of G-gamma(2) with a G-beta(1)/PhLP complex.  These PhLP phosphorylations are also required for normal G-beta/G-gamma dimer assembly.; facilitates dimerization of subunits beta and gamma of G-protein | PMID 15889144; 16717095
- S19 phosphorylation: KLQYYYSsSEDEDSD | function: molecular association, regulation | protein binding: G-gamma 2 (induced); CCTA (induced) | note: PhLP phosphorylation at S18-S20 induces association of G-gamma(2) with a G-beta(1)/PhLP complex.  These PhLP phosphorylations are also required for normal G-beta/G-gamma dimer assembly.; facilitates dimerization of subunits beta and gamma of G-protein | PMID 15889144; 16717095
- S20 phosphorylation: LQYYYSSsEDEDSDH | function: molecular association, regulation | protein binding: G-gamma 2 (induced); CCTA (induced) | note: PhLP phosphorylation at S18-S20 induces association of G-gamma(2) with a G-beta(1)/PhLP complex.  These PhLP phosphorylations are also required for normal G-beta/G-gamma dimer assembly.; facilitates dimerization of subunits beta and gamma of G-protein | PMID 15889144; 16717095

Protein type: G protein regulator, misc.
UniProt: Q13371
